Curated chemical-gene interactions, Comparative Toxicogenomics Database
Organism: Rattus norvegicus

The compound affects the expression of mRNA:
- Adh1c, Aldh16a1, Aldh1b1, Aldh1l1, Cyp17a1, Cyp1a2, Cyp1b1, Cyp26a1, Cyp26b1, Cyp27a1, Cyp2a1, Cyp2a2, Cyp2b2, Cyp2c13, Cyp2d3, Cyp2d4, Cyp2f4, Cyp2j3, Cyp2j4, Cyp4a3, Cyp4a8, Cyp4f4, Cyp4f6, Cyp7a1, Cyp8b1, Fmo1, Fmo4, Gstcd, Gstk1, Gstm5, Gsto2, Gstt2, Sulf2, SULT1C1, Sult1c2, Sult1e1, UGT1A, Ugt2b, Ugt2b1, Ugt2b15, Ugt2b35, Xdh (PMID 20932894)

The compound results in increased expression of protein:
- Cebpa, Cyp1a1, Cyp2b1, Cyp3a2, Hnf4a (PMID 20932894)

The compound results in increased expression of mRNA:
- Cyp1a1, Cyp2b1, Cyp3a2 (PMID 20932894)

The compound results in increased acetylation of protein:
- Cyp1a1, Cyp2b1 (PMID 20932894)

Compound: 5-(4-dimethylaminobenzoyl)-aminovaleric acid hydroxamate (MeSH C521334)
